# C5a-C5a:S2a+*-*+X:C1b+O5a-C1b+O5a
KEGG reaction class RC02943 (atom-type changes at the reaction centre, the different atoms and the matched atoms)

Substrate-product pairs
- Chloroacetyl chloride / S-(2-Chloroacetyl)glutathione
- 2-(S-Glutathionyl)acetyl glutathione / 2-(S-Glutathionyl)acetyl chloride

Reactions
- Chloroacetyl chloride + Glutathione <=> S-(2-Chloroacetyl)glutathione + Hydrochloric acid (R07093)
- 2-(S-Glutathionyl)acetyl chloride + Glutathione <=> 2-(S-Glutathionyl)acetyl glutathione + Hydrochloric acid (R07094)

Pathways
- Metabolism of xenobiotics by cytochrome P450 (rn00980)

Orthologs
- glutathione S-transferase [EC:2.5.1.18] (K00799)
- prostaglandin-H2 D-isomerase / glutathione transferase [EC:5.3.99.2 2.5.1.18] (K04097)
- glutathione S-transferase kappa 1 [EC:2.5.1.18] (K13299)
- glutathione S-transferase P [EC:2.5.1.18] (K23790)
